Curated chemical-gene interactions, Comparative Toxicogenomics Database
Organism: Mus musculus

The compound results in decreased expression of mRNA:
- Calr, Canx, Creb3l1, Hspa5, Stc2 (PMID 21432213)

The compound results in increased expression of mRNA:
- Ern2 (PMID 21432213)

Compound: dihydroxyaluminum aminoacetate (MeSH C007420)
